Construction of an octosyl acid backbone catalyzed by a radical S-adenosylmethionine enzyme and a phosphatase in the biosynthesis of high-carbon sugar nucleoside antibiotics †Electronic supplementary information (ESI) available: Fig. S1–S26, Scheme S1, Tables S1–S3, Methods S1–S9, full experimental details, procedures and supplementary references. See DOI: 10.1039/c6sc01826b Click here for additional data file.
Construction of an octosyl acid backbone catalyzed by a radical S-adenosylmethionine enzyme and a phosphatase in the biosynthesis of high-carbon sugar nucleoside antibiotics †Electronic supplementary information (ESI) available: Fig. S1–S26, Scheme S1, Tables S1–S3, Methods S1–S9, full experimental details, procedures and supplementary references. See DOI: 10.1039/c6sc01826b Click here for additional data file.  . Nisha He, et al. Chem Sci. 2017 Jan 1;8(1):444-451. PMC5365060, S1

. Proposed or characterized biosynthetic pathway for building the high-carbon sugar nucleoside skeleton.
